Curated chemical-gene interactions, Comparative Toxicogenomics Database (part 1 of 2)
Organism: Sus scrofa

The compound results in increased expression of mRNA:
- CRYAB, GLMN, HSP90B1, IGFBP2, IL4, NPM1, PPIA, RPS5, TIMP2 (PMID 14994279)
- BAX, CASP3, CASP9, NTN1, SPP1 (PMID 33905761)
- DNMT1, DNMT3A, HDAC1 (PMID 29080797)
- APAF1, CYCS (PMID 36397609)
- IL6, TGFB1 (PMID 28710020)
- INOS, PTGS2 (PMID 36281498)
- HSPA5 (PMID 28699257)
- SOCS3 (PMID 30923867)

The compound results in decreased expression of mRNA:
- ANXA5, CYP2A6, DAD1, HSP90B1, HSPD1, ID2, PFDN5, PRDX1, PTMA, SUMO1, XPA (PMID 14994279)
- CAT, GPX1, GPX4 (PMID 36281498)
- GCLC, GSTA1, NFE2L2 (PMID 18547363)
- NEIL1, NEIL3, OGG1 (PMID 30923867)
- BCL2 (PMID 29080797)
- PCK1 (PMID 3753873)

The compound results in increased expression of protein:
- BRCA1, PARP1, RAD51, RPA2, XRCC1 (PMID 32454083)
- GSDMD, IL18, IL1B, NLRP3, PYCARD (PMID 36281498)
- BAX, CASP3, CASP9 (PMID 33905761)
- ATG5, HSPA5 (PMID 28699257)
- DNMT1, HDAC1 (PMID 29080797)
- H2AX, SOCS3 (PMID 30923867)
- APAF1 (PMID 36397609)
- BECN1 (PMID 30287338)
- TP53 (PMID 28710020)

The compound results in decreased expression of protein:
- BCL2 (PMID 33905761)
- CAT (PMID 18547704)
- PCK1 (PMID 3753873)
- PCNA (PMID 32454083)
- SQSTM1 (PMID 30287338)

The compound results in increased phosphorylation of protein:
- JAK2, STAT3 (PMID 30923867)
- MAPK1, MAPK3 (PMID 28699257)

The compound results in decreased phosphorylation of protein:
- AKT1, MTOR (PMID 30287338)

The compound results in increased cleavage of protein:
- CASP3, PARP1 (PMID 30287338)

The compound results in increased expression of protein modified form:
- CASP3, CASP9 (PMID 33905761)

The compound results in decreased activity of protein:
- NFE2L2 (PMID 18547363)
- SOD1 (PMID 18547704)

The compound affects the expression of mRNA:
- BCL2 (PMID 28528741)

The compound results in decreased secretion of protein:
- IL2 (PMID 28699257)

The compound affects the localization of protein:
- TJP1 (PMID 14994279)

The compound results in increased secretion of protein:
- TNF (PMID 28699257)

Interactions in context:
- fumonisin B1 promotes the reaction [the compound results in increased expression of APAF1 mRNA] (PMID 36397609)
- fumonisin B1 promotes the reaction [the compound results in increased expression of APAF1 protein] (PMID 36397609)
- ATG5 protein affects the reaction [the compound results in increased cleavage of CASP3 protein] (PMID 30287338)
- ATG5 protein affects the reaction [the compound results in increased cleavage of PARP1 protein] (PMID 30287338)
- Acetylcysteine inhibits the reaction [[fumonisin B1 co-treated with the compound] results in increased expression of BAX mRNA] (PMID 33905761)
- Acetylcysteine inhibits the reaction [[fumonisin B1 co-treated with the compound] results in increased expression of BAX protein] (PMID 33905761)
- [fumonisin B1 co-treated with the compound] results in increased expression of BAX mRNA (PMID 33905761)
- [fumonisin B1 co-treated with the compound] results in increased expression of BAX protein (PMID 33905761)
- fumonisin B1 promotes the reaction [the compound results in increased expression of BAX mRNA] (PMID 33905761, 36397609)
- fumonisin B1 promotes the reaction [the compound results in increased expression of BAX protein] (PMID 33905761, 36397609)
- the compound promotes the reaction [fumonisin B1 results in increased expression of BAX mRNA] (PMID 33905761)
- the compound promotes the reaction [fumonisin B1 results in increased expression of BAX protein] (PMID 33905761)
- pyrazolanthrone inhibits the reaction [[fumonisin B1 co-treated with the compound] results in increased expression of BAX mRNA] (PMID 33905761)
- Acetylcysteine inhibits the reaction [[fumonisin B1 co-treated with the compound] results in decreased expression of BCL2 mRNA] (PMID 33905761)
- Acetylcysteine inhibits the reaction [[fumonisin B1 co-treated with the compound] results in decreased expression of BCL2 protein] (PMID 33905761)
- [fumonisin B1 co-treated with the compound] results in decreased expression of BCL2 mRNA (PMID 33905761)
- [fumonisin B1 co-treated with the compound] results in decreased expression of BCL2 protein (PMID 33905761)
- fumonisin B1 promotes the reaction [the compound results in decreased expression of BCL2 mRNA] (PMID 33905761, 36397609)
- fumonisin B1 promotes the reaction [the compound results in decreased expression of BCL2 protein] (PMID 33905761, 36397609)
- the compound promotes the reaction [fumonisin B1 results in decreased expression of BCL2 mRNA] (PMID 33905761)
- the compound promotes the reaction [fumonisin B1 results in decreased expression of BCL2 protein] (PMID 33905761)
- pyrazolanthrone inhibits the reaction [[fumonisin B1 co-treated with the compound] results in decreased expression of BCL2 mRNA] (PMID 33905761)
- TLR4 protein affects the reaction [the compound affects the expression of BCL2 mRNA] (PMID 28528741)
- BECN1 protein affects the reaction [the compound results in increased cleavage of CASP3 protein] (PMID 30287338)
- BECN1 protein affects the reaction [the compound results in increased cleavage of PARP1 protein] (PMID 30287338)
- Acetylcysteine inhibits the reaction [the compound results in increased expression of and results in increased cleavage of CASP1 protein] (PMID 36281498)
- the compound results in increased expression of and results in increased cleavage of CASP1 protein (PMID 36281498)
- Taurine inhibits the reaction [the compound results in increased expression of and results in increased cleavage of CASP1 protein] (PMID 36281498)
- 3-methyladenine promotes the reaction [the compound results in increased cleavage of CASP3 protein] (PMID 30287338)
- Acetylcysteine inhibits the reaction [[fumonisin B1 co-treated with the compound] results in increased expression of CASP3 mRNA] (PMID 33905761)
- Acetylcysteine inhibits the reaction [[fumonisin B1 co-treated with the compound] results in increased expression of CASP3 protein] (PMID 33905761)
- Acetylcysteine inhibits the reaction [[fumonisin B1 co-treated with the compound] results in increased expression of CASP3 protein modified form] (PMID 33905761)
- Chloroquine promotes the reaction [the compound results in increased cleavage of CASP3 protein] (PMID 30287338)
- [fumonisin B1 co-treated with the compound] results in increased expression of CASP3 mRNA (PMID 33905761)
- [fumonisin B1 co-treated with the compound] results in increased expression of CASP3 protein (PMID 33905761)
- [fumonisin B1 co-treated with the compound] results in increased expression of CASP3 protein modified form (PMID 33905761)
- fumonisin B1 promotes the reaction [the compound results in increased cleavage of CASP3 protein] (PMID 36397609)
- fumonisin B1 promotes the reaction [the compound results in increased expression of CASP3 mRNA] (PMID 33905761, 36397609)
- fumonisin B1 promotes the reaction [the compound results in increased expression of CASP3 protein] (PMID 33905761)
- fumonisin B1 promotes the reaction [the compound results in increased expression of CASP3 protein modified form] (PMID 33905761)
- the compound promotes the reaction [fumonisin B1 results in increased expression of CASP3 mRNA] (PMID 33905761)
- the compound promotes the reaction [fumonisin B1 results in increased expression of CASP3 protein] (PMID 33905761)
- the compound promotes the reaction [fumonisin B1 results in increased expression of CASP3 protein modified form] (PMID 33905761)
- pyrazolanthrone inhibits the reaction [[fumonisin B1 co-treated with the compound] results in increased expression of CASP3 mRNA] (PMID 33905761)
- pyrazolanthrone inhibits the reaction [[fumonisin B1 co-treated with the compound] results in increased expression of CASP3 protein] (PMID 33905761)
- pyrazolanthrone inhibits the reaction [[fumonisin B1 co-treated with the compound] results in increased expression of CASP3 protein modified form] (PMID 33905761)
- Acetylcysteine inhibits the reaction [[fumonisin B1 co-treated with the compound] results in increased expression of CASP9 mRNA] (PMID 33905761)
- Acetylcysteine inhibits the reaction [[fumonisin B1 co-treated with the compound] results in increased expression of CASP9 protein] (PMID 33905761)
- Acetylcysteine inhibits the reaction [[fumonisin B1 co-treated with the compound] results in increased expression of CASP9 protein modified form] (PMID 33905761)
- [fumonisin B1 co-treated with the compound] results in increased expression of CASP9 mRNA (PMID 33905761)
- [fumonisin B1 co-treated with the compound] results in increased expression of CASP9 protein (PMID 33905761)
- [fumonisin B1 co-treated with the compound] results in increased expression of CASP9 protein modified form (PMID 33905761)
- fumonisin B1 promotes the reaction [the compound results in increased expression of CASP9 mRNA] (PMID 33905761, 36397609)
- fumonisin B1 promotes the reaction [the compound results in increased expression of CASP9 protein] (PMID 33905761)
- fumonisin B1 promotes the reaction [the compound results in increased expression of CASP9 protein modified form] (PMID 33905761)
- the compound promotes the reaction [fumonisin B1 results in increased expression of CASP9 mRNA] (PMID 33905761)
- the compound promotes the reaction [fumonisin B1 results in increased expression of CASP9 protein] (PMID 33905761)
- the compound promotes the reaction [fumonisin B1 results in increased expression of CASP9 protein modified form] (PMID 33905761)
- pyrazolanthrone inhibits the reaction [[fumonisin B1 co-treated with the compound] results in increased expression of CASP9 mRNA] (PMID 33905761)
- pyrazolanthrone inhibits the reaction [[fumonisin B1 co-treated with the compound] results in increased expression of CASP9 protein] (PMID 33905761)
- pyrazolanthrone inhibits the reaction [[fumonisin B1 co-treated with the compound] results in increased expression of CASP9 protein modified form] (PMID 33905761)
- Acetylcysteine inhibits the reaction [the compound results in decreased expression of CAT mRNA] (PMID 36281498)
- Taurine inhibits the reaction [the compound results in decreased expression of CAT mRNA] (PMID 36281498)
- fumonisin B1 promotes the reaction [the compound results in increased expression of CYCS mRNA] (PMID 36397609)
- Decitabine inhibits the reaction [the compound results in increased expression of DNMT1 mRNA] (PMID 29080797, 30923867)
- Decitabine inhibits the reaction [the compound results in increased expression of DNMT1 protein] (PMID 29080797, 30923867)
- the compound inhibits the reaction [sulforaphane results in increased expression of GCLC mRNA] (PMID 18547363)
- Acetylcysteine inhibits the reaction [the compound results in decreased expression of GPX1 mRNA] (PMID 36281498)
- Taurine inhibits the reaction [the compound results in decreased expression of GPX1 mRNA] (PMID 36281498)
- Acetylcysteine inhibits the reaction [the compound results in decreased expression of GPX4 mRNA] (PMID 36281498)
- Taurine inhibits the reaction [the compound results in decreased expression of GPX4 mRNA] (PMID 36281498)
- Acetylcysteine inhibits the reaction [the compound results in increased expression of GSDMD protein] (PMID 36281498)
- Taurine inhibits the reaction [the compound results in increased expression of GSDMD protein] (PMID 36281498)
- the compound inhibits the reaction [sulforaphane results in increased expression of GSTA1 mRNA] (PMID 18547363)
- alpha-cyano-(3,4-dihydroxy)-N-benzylcinnamide inhibits the reaction [the compound results in increased expression of H2AX protein] (PMID 30923867)
- Decitabine inhibits the reaction [the compound results in increased expression of H2AX protein] (PMID 30923867)
- STAT3 protein affects the reaction [the compound results in increased expression of H2AX protein] (PMID 30923867)
- [fumonisin B1 co-treated with the compound] results in increased expression of HAVCR1 mRNA (PMID 33905761)
- Panobinostat inhibits the reaction [the compound results in increased expression of HDAC1 mRNA] (PMID 29080797)
- Panobinostat inhibits the reaction [the compound results in increased expression of HDAC1 protein] (PMID 29080797)
- the compound promotes the reaction [Lipopolysaccharides results in increased expression of IL1A mRNA] (PMID 28528741)
- TLR4 protein affects the reaction [the compound promotes the reaction [Lipopolysaccharides results in increased expression of IL1A mRNA]] (PMID 28528741)
- Acetylcysteine inhibits the reaction [the compound results in increased expression of IL1B protein] (PMID 36281498)
- Taurine inhibits the reaction [the compound results in increased expression of IL1B protein] (PMID 36281498)
- NFE2L2 protein affects the reaction [the compound results in increased expression of IL6 mRNA] (PMID 28710020)
- Acetylcysteine inhibits the reaction [the compound results in increased expression of INOS mRNA] (PMID 36281498)
- Taurine inhibits the reaction [the compound results in decreased expression of INOS mRNA] (PMID 36281498)
- Decitabine inhibits the reaction [the compound results in increased phosphorylation of JAK2 protein] (PMID 30923867)
- [fumonisin B1 co-treated with the compound] results in increased expression of LCN2 mRNA (PMID 33905761)
- the compound inhibits the reaction [Lipopolysaccharides results in increased phosphorylation of MAPK1 protein] (PMID 28528741)
- the compound inhibits the reaction [Lipopolysaccharides results in increased phosphorylation of MAPK3 protein] (PMID 28528741)
- the compound promotes the reaction [Lipopolysaccharides results in increased expression of MYD88 mRNA] (PMID 28528741)
- the compound promotes the reaction [Lipopolysaccharides results in increased expression of MYD88 protein] (PMID 28528741)
- alpha-cyano-(3,4-dihydroxy)-N-benzylcinnamide inhibits the reaction [the compound results in decreased expression of NEIL1 mRNA] (PMID 30923867)
- Decitabine inhibits the reaction [the compound results in decreased expression of NEIL1 mRNA] (PMID 30923867)
- STAT3 protein affects the reaction [the compound results in decreased expression of NEIL1 mRNA] (PMID 30923867)
- alpha-cyano-(3,4-dihydroxy)-N-benzylcinnamide inhibits the reaction [the compound results in decreased expression of NEIL3 mRNA] (PMID 30923867)
- Decitabine inhibits the reaction [the compound results in decreased expression of NEIL3 mRNA] (PMID 30923867)
- STAT3 protein affects the reaction [the compound results in decreased expression of NEIL3 mRNA] (PMID 30923867)
- NFE2L2 protein affects the reaction [the compound results in increased expression of TGFB1 mRNA] (PMID 28710020)
- NFE2L2 protein affects the reaction [the compound results in increased expression of TP53 protein] (PMID 28710020)
- the compound inhibits the reaction [sulforaphane affects the localization of NFE2L2 protein] (PMID 18547363)
- the compound inhibits the reaction [sulforaphane results in increased activity of NFE2L2 protein] (PMID 18547363)
- the compound inhibits the reaction [sulforaphane results in increased expression of NFE2L2 mRNA] (PMID 28710020)
- Acetylcysteine inhibits the reaction [the compound results in increased expression of NLRP3 protein] (PMID 36281498)
- Taurine inhibits the reaction [the compound results in increased expression of NLRP3 protein] (PMID 36281498)
- fumonisin B1 promotes the reaction [the compound results in increased expression of NTN1 mRNA] (PMID 33905761)
- alpha-cyano-(3,4-dihydroxy)-N-benzylcinnamide inhibits the reaction [the compound results in decreased expression of OGG1 mRNA] (PMID 30923867)
- Decitabine inhibits the reaction [the compound results in decreased expression of OGG1 mRNA] (PMID 30923867)
- STAT3 protein affects the reaction [the compound results in decreased expression of OGG1 mRNA] (PMID 30923867)
- 3-methyladenine promotes the reaction [the compound results in increased cleavage of PARP1 protein] (PMID 30287338)
- Chloroquine promotes the reaction [the compound results in increased cleavage of PARP1 protein] (PMID 30287338)
- Acetylcysteine inhibits the reaction [the compound results in increased expression of PTGS2 mRNA] (PMID 36281498)
- Taurine inhibits the reaction [the compound results in decreased expression of PTGS2 mRNA] (PMID 36281498)
- Acetylcysteine inhibits the reaction [the compound results in increased expression of PYCARD protein] (PMID 36281498)
- Taurine inhibits the reaction [the compound results in increased expression of PYCARD protein] (PMID 36281498)
- the compound inhibits the reaction [Lipopolysaccharides results in increased phosphorylation of RELA protein] (PMID 28528741)
- Decitabine promotes the reaction [the compound results in increased expression of SOCS3 mRNA] (PMID 30923867)
- Decitabine promotes the reaction [the compound results in increased expression of SOCS3 protein] (PMID 30923867)
- fumonisin B1 promotes the reaction [the compound results in increased expression of SPP1 mRNA] (PMID 33905761)
- the compound promotes the reaction [fumonisin B1 results in increased expression of SPP1 mRNA] (PMID 33905761)
- Chloroquine inhibits the reaction [the compound results in decreased expression of SQSTM1 protein] (PMID 30287338)
- Decitabine inhibits the reaction [the compound results in increased phosphorylation of STAT3 protein] (PMID 30923867)
- sulforaphane inhibits the reaction [the compound results in increased expression of TGFB1 mRNA] (PMID 28710020)
- the compound promotes the reaction [Lipopolysaccharides results in increased expression of TLR4 mRNA] (PMID 28528741)
- the compound promotes the reaction [Lipopolysaccharides results in increased expression of TLR4 protein] (PMID 28528741)
- TLR4 protein affects the reaction [the compound promotes the reaction [Lipopolysaccharides results in increased expression of TNF mRNA]] (PMID 28528741)
- the compound promotes the reaction [Lipopolysaccharides results in increased expression of TNF mRNA] (PMID 28528741)

Effects on cell and tissue processes:
- 3-methyladenine promotes the reaction [the compound results in increased apoptotic process], in Kidney, Cell Line, Transformed (PMID 30287338)
- Acetylcysteine inhibits the reaction [the compound results in increased apoptotic process], in Pulmonary Alveoli, Macrophages, Cell Line (PMID 28528741)
- alpha-cyano-(3,4-dihydroxy)-N-benzylcinnamide inhibits the reaction [the compound results in increased apoptotic process], in Kidney, Epithelial Cells, Cell Line (PMID 30923867)
- alpha-cyano-(3,4-dihydroxy)-N-benzylcinnamide inhibits the reaction [the compound results in increased apoptotic process], in Pulmonary Alveoli, Macrophages, Cell Line, Transformed (PMID 30923867)

Compound: ochratoxin A (MeSH C025589)
